A mathematical model

Component parameters
  values: Ko = 5.4 mM, Nao = 140 mM, Cao = 1.8 mM, GNa = 23 mS per uF, IbarNaK = 1.8 uA per uF, pCa_max = 0.5 cm per sec, IbarNCX = 4.5 uA per uF, Vmax_SRCaP = 0.0053114 mM per msec, ks = 25 per msec
  epi = 1
  R = 8314
  Frdy = 96485
  Temp = 310
  FoRT = Frdy / (R * Temp)
  Cmem = 1.381e-10
  Qpow = (Temp - 310) / 10
  cellLength = 100
  cellRadius = 10.25
  junctionLength = 0.16
  junctionRadius = 0.015
  distSLcyto = 0.45
  distJuncSL = 0.5
  DcaJuncSL = 1.64e-06
  DcaSLcyto = 1.22e-06
  DnaJuncSL = 1.09e-05
  DnaSLcyto = 1.79e-05
  Vcell = pi * cellRadius^2 * cellLength * 1e-15
  Vmyo = 0.65 * Vcell
  Vsr = 0.035 * Vcell
  Vsl = 0.02 * Vcell
  Vjunc = 0.0539 * 0.01 * Vcell
  SAjunc = 20150 * pi * 2 * junctionLength * junctionRadius
  SAsl = pi * 2 * cellRadius * cellLength
  J_ca_juncsl = 8.2413e-13
  J_ca_slmyo = 3.2743e-12
  J_na_juncsl = 1.8313e-14
  J_na_slmyo = 1.6386e-12
  Fjunc = 0.11
  Fsl = 1 - Fjunc
  Fjunc_CaL = 0.9
  Fsl_CaL = 1 - Fjunc_CaL
  Cli = 15
  Clo = 150
  Mgi = 1
  ena_junc = 1 / FoRT * ln(Nao / Na_j)
  ena_sl = 1 / FoRT * ln(Nao / Na_sl)
  ek = 1 / FoRT * ln(Ko / K_i)
  eca_junc = 1 / FoRT / 2 * ln(Cao / Ca_j)
  eca_sl = 1 / FoRT / 2 * ln(Cao / Ca_sl)
  ecl = 1 / FoRT * ln(Cli / Clo)
  GNaB = 0.000597
  KmNaip = 11
  KmKo = 1.5
  Q10NaK = 1.63
  Q10KmNai = 1.39
  pNaK = 0.01833
  gkp = 2 * 0.001
  GClCa = 0.5 * 0.109625
  GClB = 1 * 0.009
  KdClCa = 0.1
  pNa = 0.5 * 1.5e-08
  pCa = pCa_max * 0.00054
  pK = 0.5 * 2.7e-07
  Q10CaL = 1.8
  KmCai = 0.00359
  KmCao = 1.3
  KmNai = 12.29
  KmNao = 87.5
  ksat = 0.32
  nu = 0.27
  Kdact = 0.00015
  Q10NCX = 1.57
  IbarSLCaP = 0.0673
  KmPCa = 0.0005
  GCaB = 0.0005513
  Q10SLCaP = 2.35
  Q10SRCaP = 2.6
  Kmf = 0.000246
  Kmr = 1.7
  hillSRCaP = 1.787
  koCa = 10
  kom = 0.06
  kiCa = 0.5
  kim = 0.005
  ec50SR = 0.45
  Bmax_Naj = 7.561
  Bmax_Nasl = 1.65
  koff_na = 0.001
  kon_na = 0.0001
  Bmax_TnClow = 0.07
  koff_tncl = 0.0196
  kon_tncl = 32.7
  Bmax_TnChigh = 0.14
  koff_tnchca = 3.2e-05
  kon_tnchca = 2.37
  koff_tnchmg = 0.00333
  kon_tnchmg = 0.003
  Bmax_CaM = 0.024
  koff_cam = 0.238
  kon_cam = 34
  Bmax_myosin = 0.14
  koff_myoca = 0.00046
  kon_myoca = 13.8
  koff_myomg = 5.7e-05
  kon_myomg = 0.0157
  Bmax_SR = 19 * 0.0009
  koff_sr = 0.06
  kon_sr = 100
  Bmax_SLlowsl = 0.0374 * Vmyo / Vsl
  Bmax_SLlowj = 0.0046 * Vmyo / Vjunc * 0.1
  koff_sll = 1.3
  kon_sll = 100
  Bmax_SLhighsl = 0.0134 * Vmyo / Vsl
  Bmax_SLhighj = 0.00165 * Vmyo / Vjunc * 0.1
  koff_slh = 0.03
  kon_slh = 100
  Bmax_Csqn = 0.14 * Vmyo / Vsr
  koff_csqn = 65
  kon_csqn = 100
Component I_Na
  values: m = 0.00381858, h = 0.625087, j = 0.623325, shift_INa_inact = 0 mV, perc_reduced_inact_for_IpNa = 0
  mss = 1 / (1 + exp((-(56.86 + V_m)) / 9.03))^2
  taum = 0.1292 * exp(-((V_m + 45.79) / 15.54)^2) + 0.06487 * exp(-((V_m - 4.823) / 51.12)^2)
  ah = {0 if V_m >= -40; otherwise 0.057 * exp((-(V_m + 80 - shift_INa_inact)) / 6.8)}
  bh = {0.77 / (0.13 * (1 + exp((-(V_m + 10.66 - shift_INa_inact)) / 11.1))) if V_m >= -40; otherwise 2.7 * exp(0.079 * (V_m - shift_INa_inact)) + 310000 * exp(0.3485 * (V_m - shift_INa_inact))}
  tauh = 1 / (ah + bh)
  hss = 1 * (1 - perc_reduced_inact_for_IpNa / 100) / (1 + exp((V_m + 71.55 - shift_INa_inact) / 7.43))^2 + perc_reduced_inact_for_IpNa / 100
  aj = {0 if V_m >= -40; otherwise ((-25428) * exp(0.2444 * (V_m - shift_INa_inact)) - 6.948e-06 * exp((-0.04391) * (V_m - shift_INa_inact))) * (V_m + 37.78) / (1 + exp(0.311 * (V_m + 79.23 - shift_INa_inact)))}
  bj = {0.6 * exp(0.057 * (V_m - shift_INa_inact)) / (1 + exp((-0.1) * (V_m + 32 - shift_INa_inact))) if V_m >= -40; otherwise 0.02424 * exp((-0.01052) * (V_m - shift_INa_inact)) / (1 + exp((-0.1378) * (V_m + 40.14 - shift_INa_inact)))}
  tauj = 1 / (aj + bj)
  jss = 1 * (1 - perc_reduced_inact_for_IpNa / 100) / (1 + exp((V_m + 71.55 - shift_INa_inact) / 7.43))^2 + perc_reduced_inact_for_IpNa / 100
  d(m)/dtime = (mss - m) / taum
  d(h)/dtime = (hss - h) / tauh
  d(j)/dtime = (jss - j) / tauj
  I_Na_junc = Fjunc * GNa * m^3 * h * j * (V_m - ena_junc)
  I_Na_sl = Fsl * GNa * m^3 * h * j * (V_m - ena_sl)
  I_Na = I_Na_junc + I_Na_sl
Component I_NaBK
  I_nabk_junc = Fjunc * GNaB * (V_m - ena_junc)
  I_nabk_sl = Fsl * GNaB * (V_m - ena_sl)
  I_nabk = I_nabk_junc + I_nabk_sl
Component I_NaK
  sigma = (exp(Nao / 67.3) - 1) / 7
  fnak = 1 / (1 + 0.1245 * exp((-0.1) * V_m * FoRT) + 0.0365 * sigma * exp((-V_m) * FoRT))
  I_nak_junc = Fjunc * IbarNaK * fnak * Ko / (1 + (KmNaip / Na_j)^4) / (Ko + KmKo)
  I_nak_sl = Fsl * IbarNaK * fnak * Ko / (1 + (KmNaip / Na_sl)^4) / (Ko + KmKo)
  I_nak = I_nak_junc + I_nak_sl
Component I_Kr
  values: gkr_max = 0.035 mS per uF, x_kr = 0.0217336
  gkr = gkr_max * sqrt(Ko / 5.4)
  xrss = 1 / (1 + exp((-(V_m + 10)) / 5))
  tauxr = 550 / (1 + exp((-22 - V_m) / 9)) * 6 / (1 + exp((V_m - (-11)) / 9)) + 230 / (1 + exp((V_m - (-40)) / 20))
  d(x_kr)/dtime = (xrss - x_kr) / tauxr
  rkr = 1 / (1 + exp((V_m + 74) / 24))
  I_kr = gkr * x_kr * rkr * (V_m - ek)
Component I_Kp
  kp_kp = 1 / (1 + exp(7.488 - V_m / 5.98))
  I_kp_junc = Fjunc * gkp * kp_kp * (V_m - ek)
  I_kp_sl = Fsl * gkp * kp_kp * (V_m - ek)
  I_kp = I_kp_junc + I_kp_sl
Component I_Ks
  values: gks_sl = 0.0035 mS per uF, x_ks = 0.00428982
  eks = 1 / FoRT * ln((Ko + pNaK * Nao) / (K_i + pNaK * Na_i))
  gks_junc = 0.0035
  xsss = 1 / (1 + exp((-(V_m + 3.8)) / 14.25))
  tauxs = 990.1 / (1 + exp((-(V_m + 2.436)) / 14.12))
  d(x_ks)/dtime = (xsss - x_ks) / tauxs
  I_ks_junc = Fjunc * gks_junc * x_ks^2 * (V_m - eks)
  I_ks_sl = Fsl * gks_sl * x_ks^2 * (V_m - eks)
  I_ks = I_ks_junc + I_ks_sl
Component I_to
  values: GtoSlow_factor = 1, GtoFast_factor = 1, x_to_s = 0.000441539, y_to_s = 0.784875, x_to_f = 0.000441531, y_to_f = 0.999996
  GtoSlow = {GtoSlow_factor * 1 * 0.13 * 0.12 if epi = 1; otherwise GtoSlow_factor * 0.13 * 0.3 * 0.964}
  GtoFast = {GtoFast_factor * 1 * 0.13 * 0.88 if epi = 1; otherwise GtoFast_factor * 0.13 * 0.3 * 0.036}
  xtoss = 1 / (1 + exp((-(V_m - 19)) / 13))
  ytoss = 1 / (1 + exp((V_m + 19.5) / 5))
  tauxtos = 9 / (1 + exp((V_m + 3) / 15)) + 0.5
  tauytos = 800 / (1 + exp((V_m + 60) / 10)) + 30
  d(x_to_s)/dtime = (xtoss - x_to_s) / tauxtos
  d(y_to_s)/dtime = (ytoss - y_to_s) / tauytos
  I_tos = GtoSlow * x_to_s * y_to_s * (V_m - ek)
  tauxtof = 8.5 * exp(-((V_m + 45) / 50)^2) + 0.5
  tauytof = 85 * exp((-(V_m + 40)^2) / 220) + 7
  d(x_to_f)/dtime = (xtoss - x_to_f) / tauxtof
  d(y_to_f)/dtime = (ytoss - y_to_f) / tauytof
  I_tof = GtoFast * x_to_f * y_to_f * (V_m - ek)
  I_to = I_tos + I_tof
Component I_Ki
  values: g_ki = 0.35 mS per uF
  aki = 1.02 / (1 + exp(0.2385 * (V_m - ek - 59.215)))
  bki = (0.49124 * exp(0.08032 * (V_m + 5.476 - ek)) + exp(0.06175 * (V_m - ek - 594.31))) / (1 + exp((-0.5143) * (V_m - ek + 4.753)))
  kiss = aki / (aki + bki)
  I_ki = 1 * g_ki * sqrt(Ko / 5.4) * kiss * (V_m - ek)
Component I_ClCa
  I_ClCa_junc = Fjunc * GClCa / (1 + KdClCa / Ca_j) * (V_m - ecl)
  I_ClCa_sl = Fsl * GClCa / (1 + KdClCa / Ca_sl) * (V_m - ecl)
  I_ClCa = I_ClCa_junc + I_ClCa_sl
  I_Clbk = GClB * (V_m - ecl)
Component I_Ca
  values: d = 2.93982e-06, f = 0.995117, f_Ca_Bj = 0.0246142, f_Ca_Bsl = 0.0152417
  fss = 1 / (1 + exp((V_m + 35) / 9)) + 0.6 / (1 + exp((50 - V_m) / 20))
  dss = 1 / (1 + exp((-(V_m + 5)) / 6))
  taud = 1 * dss * (1 - exp((-(V_m + 5)) / 6)) / (0.035 * (V_m + 5))
  tauf = 1 / (0.0197 * exp(-(0.0337 * (V_m + 14.5))^2) + 0.02)
  d(d)/dtime = (dss - d) / taud
  d(f)/dtime = (fss - f) / tauf
  d(f_Ca_Bj)/dtime = 1.7 * Ca_j / 1 * (1 - f_Ca_Bj) - 0.0119 * f_Ca_Bj
  d(f_Ca_Bsl)/dtime = 1.7 * Ca_sl / 1 * (1 - f_Ca_Bsl) - 0.0119 * f_Ca_Bsl
  fcaCaMSL = 0
  fcaCaj = 0
  ibarca_j = pCa * 4 * V_m * Frdy * FoRT * (0.341 * Ca_j * exp(2 * V_m * FoRT) - 0.341 * Cao) / (exp(2 * V_m * FoRT) - 1)
  ibarca_sl = pCa * 4 * V_m * Frdy * FoRT * (0.341 * Ca_sl * exp(2 * V_m * FoRT) - 0.341 * Cao) / (exp(2 * V_m * FoRT) - 1)
  ibark = pK * V_m * Frdy * FoRT * (0.75 * K_i * exp(V_m * FoRT) - 0.75 * Ko) / (exp(V_m * FoRT) - 1)
  ibarna_j = pNa * V_m * Frdy * FoRT * (0.75 * Na_j * exp(V_m * FoRT) - 0.75 * Nao) / (exp(V_m * FoRT) - 1)
  ibarna_sl = pNa * V_m * Frdy * FoRT * (0.75 * Na_sl * exp(V_m * FoRT) - 0.75 * Nao) / (exp(V_m * FoRT) - 1)
  I_Ca_junc = Fjunc_CaL * ibarca_j * d * f * (1 - f_Ca_Bj + fcaCaj) * Q10CaL^Qpow * 0.45 * 1
  I_Ca_sl = Fsl_CaL * ibarca_sl * d * f * (1 - f_Ca_Bsl + fcaCaMSL) * Q10CaL^Qpow * 0.45 * 1
  I_Ca = I_Ca_junc + I_Ca_sl
  Open_prob = Fjunc_CaL * d * f * (1 - f_Ca_Bj + fcaCaj) + Fsl_CaL * d * f * (1 - f_Ca_Bsl + fcaCaMSL)
  driving_term_ghk = 1 / 1 * (Fjunc_CaL * (ibarca_j + ibarna_j) + Fsl_CaL * (ibarca_sl + ibarna_sl) + ibark) / pCa
  I_CaK = ibark * d * f * (Fjunc_CaL * (fcaCaj + 1 - f_Ca_Bj) + Fsl_CaL * (fcaCaMSL + 1 - f_Ca_Bsl)) * Q10CaL^Qpow * 0.45 * 1
  I_CaNa_junc = Fjunc_CaL * ibarna_j * d * f * (1 - f_Ca_Bj + fcaCaj) * Q10CaL^Qpow * 0.45 * 1
  I_CaNa_sl = Fsl_CaL * ibarna_sl * d * f * (1 - f_Ca_Bsl + fcaCaMSL) * Q10CaL^Qpow * 0.45 * 1
  I_CaNa = I_CaNa_junc + I_CaNa_sl
  I_Catot = I_Ca + I_CaK + I_CaNa
Component I_NCX
  Ka_junc = 1 / (1 + (Kdact / Ca_j)^2)
  Ka_sl = 1 / (1 + (Kdact / Ca_sl)^2)
  s1_junc = exp(nu * V_m * FoRT) * Na_j^3 * Cao
  s1_sl = exp(nu * V_m * FoRT) * Na_sl^3 * Cao
  s2_junc = exp((nu - 1) * V_m * FoRT) * Nao^3 * Ca_j
  s3_junc = KmCai * Nao^3 * (1 + (Na_j / KmNai)^3) + KmNao^3 * Ca_j * (1 + Ca_j / KmCai) + KmCao * Na_j^3 + Na_j^3 * Cao + Nao^3 * Ca_j
  s2_sl = exp((nu - 1) * V_m * FoRT) * Nao^3 * Ca_sl
  s3_sl = KmCai * Nao^3 * (1 + (Na_sl / KmNai)^3) + KmNao^3 * Ca_sl * (1 + Ca_sl / KmCai) + KmCao * Na_sl^3 + Na_sl^3 * Cao + Nao^3 * Ca_sl
  I_ncx_junc = Fjunc * IbarNCX * Q10NCX^Qpow * Ka_junc * (s1_junc - s2_junc) / s3_junc / (1 + ksat * exp((nu - 1) * V_m * FoRT))
  I_ncx_sl = Fsl * IbarNCX * Q10NCX^Qpow * Ka_sl * (s1_sl - s2_sl) / s3_sl / (1 + ksat * exp((nu - 1) * V_m * FoRT))
  I_ncx = I_ncx_junc + I_ncx_sl
Component I_PCa
  I_pca_junc = Fjunc * Q10SLCaP^Qpow * IbarSLCaP * Ca_j^1.6 / (KmPCa^1.6 + Ca_j^1.6)
  I_pca_sl = Fsl * Q10SLCaP^Qpow * IbarSLCaP * Ca_sl^1.6 / (KmPCa^1.6 + Ca_sl^1.6)
  I_pca = I_pca_junc + I_pca_sl
Component I_CaBK
  I_cabk_junc = Fjunc * GCaB * (V_m - eca_junc)
  I_cabk_sl = Fsl * GCaB * (V_m - eca_sl)
  I_cabk = I_cabk_junc + I_cabk_sl
Component SR_Fluxes
  values: Ry_Rr = 0.891022 mM, Ry_Ro = 7.37485e-07 mM, Ry_Ri = 9.01984e-08 mM, SR_leak_max = 5.348e-06 per msec
  MaxSR = 15
  MinSR = 1
  kCaSR = MaxSR - (MaxSR - MinSR) / (1 + (ec50SR / Ca_sr)^2.5)
  koSRCa = koCa / kCaSR
  kiSRCa = kiCa * kCaSR
  RI = 1 - Ry_Rr - Ry_Ro - Ry_Ri
  d(Ry_Rr)/dtime = kim * RI - kiSRCa * Ca_j * Ry_Rr - (koSRCa * Ca_j^2 * Ry_Rr - kom * Ry_Ro)
  d(Ry_Ro)/dtime = koSRCa * Ca_j^2 * Ry_Rr - kom * Ry_Ro - (kiSRCa * Ca_j * Ry_Ro - kim * Ry_Ri)
  d(Ry_Ri)/dtime = kiSRCa * Ca_j * Ry_Ro - kim * Ry_Ri - (kom * Ry_Ri - koSRCa * Ca_j^2 * RI)
  J_SRCarel = ks * Ry_Ro / 1 * (Ca_sr - Ca_j)
  J_serca = Q10SRCaP^Qpow * Vmax_SRCaP * ((Ca_i / Kmf)^hillSRCaP - (Ca_sr / Kmr)^hillSRCaP) / (1 + (Ca_i / Kmf)^hillSRCaP + (Ca_sr / Kmr)^hillSRCaP)
  J_SRleak = SR_leak_max * (Ca_sr - Ca_j)
Component Na_Buffers
  values: Na_Bj = 3.43545 mM, Na_Bsl = 0.749601 mM
  d(Na_Bj)/dtime = dNa_Bj_dt
  dNa_Bj_dt = kon_na * Na_j * (Bmax_Naj - Na_Bj) - koff_na * Na_Bj
  d(Na_Bsl)/dtime = dNa_Bsl_dt
  dNa_Bsl_dt = kon_na * Na_sl * (Bmax_Nasl - Na_Bsl) - koff_na * Na_Bsl
Component Cytosolic_Ca_Buffers
  values: Tn_CL = 0.00893708 mM, Tn_CHc = 0.117446 mM, Tn_CHm = 0.0105997 mM, CaM = 0.000295654 mM, Myo_c = 0.00192645 mM, Myo_m = 0.137557 mM, SRB = 0.00217415 mM
  d(Tn_CL)/dtime = kon_tncl * Ca_i * (Bmax_TnClow - Tn_CL) - koff_tncl * Tn_CL
  d(Tn_CHc)/dtime = kon_tnchca * Ca_i * (Bmax_TnChigh - Tn_CHc - Tn_CHm) - koff_tnchca * Tn_CHc
  d(Tn_CHm)/dtime = kon_tnchmg * Mgi * (Bmax_TnChigh - Tn_CHc - Tn_CHm) - koff_tnchmg * Tn_CHm
  d(CaM)/dtime = kon_cam * Ca_i * (Bmax_CaM - CaM) - koff_cam * CaM
  d(Myo_c)/dtime = kon_myoca * Ca_i * (Bmax_myosin - Myo_c - Myo_m) - koff_myoca * Myo_c
  d(Myo_m)/dtime = kon_myomg * Mgi * (Bmax_myosin - Myo_c - Myo_m) - koff_myomg * Myo_m
  d(SRB)/dtime = kon_sr * Ca_i * (Bmax_SR - SRB) - koff_sr * SRB
  J_CaB_cytosol = kon_tncl * Ca_i * (Bmax_TnClow - Tn_CL) - koff_tncl * Tn_CL + kon_tnchca * Ca_i * (Bmax_TnChigh - Tn_CHc - Tn_CHm) - koff_tnchca * Tn_CHc + kon_tnchmg * Mgi * (Bmax_TnChigh - Tn_CHc - Tn_CHm) - koff_tnchmg * Tn_CHm + kon_cam * Ca_i * (Bmax_CaM - CaM) - koff_cam * CaM + kon_myoca * Ca_i * (Bmax_myosin - Myo_c - Myo_m) - koff_myoca * Myo_c + kon_myomg * Mgi * (Bmax_myosin - Myo_c - Myo_m) - koff_myomg * Myo_m + kon_sr * Ca_i * (Bmax_SR - SRB) - koff_sr * SRB
Component Junctional_and_SL_Ca_Buffers
  values: SLL_j = 0.00738584 mM, SLL_sl = 0.00988179 mM, SLH_j = 0.0734662 mM, SLH_sl = 0.1144 mM
  d(SLL_j)/dtime = kon_sll * Ca_j * (Bmax_SLlowj - SLL_j) - koff_sll * SLL_j
  d(SLL_sl)/dtime = kon_sll * Ca_sl * (Bmax_SLlowsl - SLL_sl) - koff_sll * SLL_sl
  d(SLH_j)/dtime = kon_slh * Ca_j * (Bmax_SLhighj - SLH_j) - koff_slh * SLH_j
  d(SLH_sl)/dtime = kon_slh * Ca_sl * (Bmax_SLhighsl - SLH_sl) - koff_slh * SLH_sl
  J_CaB_junction = kon_sll * Ca_j * (Bmax_SLlowj - SLL_j) - koff_sll * SLL_j + kon_slh * Ca_j * (Bmax_SLhighj - SLH_j) - koff_slh * SLH_j
  J_CaB_sl = kon_sll * Ca_sl * (Bmax_SLlowsl - SLL_sl) - koff_sll * SLL_sl + kon_slh * Ca_sl * (Bmax_SLhighsl - SLH_sl) - koff_slh * SLH_sl
Component SR_Ca_Concentrations
  values: Csqn_b = 1.19772 mM, Ca_sr = 0.555181 mM
  d(Csqn_b)/dtime = kon_csqn * Ca_sr * (Bmax_Csqn - Csqn_b) - koff_csqn * Csqn_b
  d(Ca_sr)/dtime = J_serca - (J_SRleak * Vmyo / Vsr + J_SRCarel) - (kon_csqn * Ca_sr * (Bmax_Csqn - Csqn_b) - koff_csqn * Csqn_b)
Component Na_Concentrations
  values: Na_j = 8.32157 mM, Na_sl = 8.32095 mM, Na_i = 8.32115 mM, conc_clamp = 1
  I_Na_tot_junc = I_Na_junc + I_nabk_junc + 3 * I_ncx_junc + 3 * I_nak_junc + I_CaNa_junc
  I_Na_tot_sl = I_Na_sl + I_nabk_sl + 3 * I_ncx_sl + 3 * I_nak_sl + I_CaNa_sl
  I_Na_tot_sl2 = 3 * I_ncx_sl + 3 * I_nak_sl + I_CaNa_sl
  I_Na_tot_junc2 = 3 * I_ncx_junc + 3 * I_nak_junc + I_CaNa_junc
  d(Na_j)/dtime = conc_clamp * ((-I_Na_tot_junc) * Cmem / (Vjunc * Frdy) + J_na_juncsl / Vjunc * (Na_sl - Na_j) - dNa_Bj_dt)
  d(Na_sl)/dtime = conc_clamp * ((-I_Na_tot_sl) * Cmem / (Vsl * Frdy) + J_na_juncsl / Vsl * (Na_j - Na_sl) + J_na_slmyo / Vsl * (Na_i - Na_sl) - dNa_Bsl_dt)
  d(Na_i)/dtime = conc_clamp * J_na_slmyo / Vmyo * (Na_sl - Na_i)
Component K_Concentration
  values: K_i = 120 mM
  I_K_tot = I_to + I_kr + I_ks + I_ki - 2 * I_nak + I_CaK + I_kp
  d(K_i)/dtime = 0
Component Ca_Concentrations
  values: Ca_j = 0.000175415 mM, Ca_sl = 0.000106545 mM, Ca_i = 8.72746e-05 mM
  I_Ca_tot_junc = I_Ca_junc + I_cabk_junc + I_pca_junc - 2 * I_ncx_junc
  I_Ca_tot_sl = I_Ca_sl + I_cabk_sl + I_pca_sl - 2 * I_ncx_sl
  d(Ca_j)/dtime = (-I_Ca_tot_junc) * Cmem / (Vjunc * 2 * Frdy) + J_ca_juncsl / Vjunc * (Ca_sl - Ca_j) - J_CaB_junction + J_SRCarel * Vsr / Vjunc + J_SRleak * Vmyo / Vjunc
  d(Ca_sl)/dtime = (-I_Ca_tot_sl) * Cmem / (Vsl * 2 * Frdy) + J_ca_juncsl / Vsl * (Ca_j - Ca_sl) + J_ca_slmyo / Vsl * (Ca_i - Ca_sl) - J_CaB_sl
  d(Ca_i)/dtime = (-J_serca) * Vsr / Vmyo - J_CaB_cytosol + J_ca_slmyo / Vmyo * (Ca_sl - Ca_i)
Component membrane_potential
  values: V_m = -81.423 mV, stim_start = 100 msec, stim_period = 1000 msec, stim_duration = 5 msec, stim_amplitude = -9.5 uA per uF
  i_Stim = {stim_amplitude if time - floor(time / stim_period) * stim_period >= stim_start and time - floor(time / stim_period) * stim_period <= stim_start + stim_duration; otherwise 0}
  I_Na_tot = I_Na_tot_junc + I_Na_tot_sl
  I_Cl_tot = I_ClCa + I_Clbk
  I_Ca_tot = I_Ca_tot_junc + I_Ca_tot_sl
  I_tot = I_Na_tot + I_Cl_tot + I_Ca_tot + I_K_tot
  d(V_m)/dtime = -(I_tot + i_Stim)

This is A novel computational model of the human ventricular action potential and Ca transient (CellML model, repository CardiacModelling/ical-model-review).

Publication: PMID 19835882

This CellML model is part of a CellML 1.1 model, this segment contains all the model equations describing cellular species. It is imported by smaller CellML models which describe different voltage protocols, and does not run as a standalone model. The units are consistent throughout.
ABSTRACT: We have developed a detailed mathematical model for Ca handling and ionic currents in the human ventricular myocyte. Our aims were to: (1) simulate basic excitation-contraction coupling phenomena; (2) use realistic repolarizing K current densities; (3) reach steady-state. The model relies on the framework of the rabbit myocyte model previously developed by our group, with subsarcolemmal and junctional compartments where ion channels sense higher [Ca] vs. bulk cytosol. Ion channels and transporters have been modeled on the basis of the most recent experimental data from human ventricular myocytes. Rapidly and slowly inactivating components of I(to) have been formulated to differentiate between endocardial and epicardial myocytes. Transmural gradients of Ca handling proteins and Na pump were also simulated. The model has been validated against a wide set of experimental data including action potential duration (APD) adaptation and restitution, frequency-dependent increase in Ca transient peak and [Na](i). Interestingly, Na accumulation at fast heart rate is a major determinant of APD shortening, via outward shifts in Na pump and Na-Ca exchange currents. We investigated the effects of blocking K currents on APD and repolarization reserve: I(Ks) block does not affect the former and slightly reduces the latter; I(K1) blockade modestly increases APD and more strongly reduces repolarization reserve; I(Kr) blockers significantly prolong APD, an effect exacerbated as pacing frequency is decreased, in good agreement with experimental results in human myocytes. We conclude that this model provides a useful framework to explore excitation-contraction coupling mechanisms and repolarization abnormalities at the single myocyte level.
The original paper reference is cited below:
A novel computational model of the human ventricular action potential and Ca transient, Eleonora Grandi, Francesco S. Pasqualini, Donald M. Bers, 2010, Journal of Molecular and Cellular Cardiology, volume 48, 112-121. PubMed ID: 19835882